Hydrolases; Acting on ester bonds; Phosphoric monoester hydrolases
Rhea reaction RHEA:33743

Enzyme classification: EC 3.1.3.115, Hydrolases; Acting on ester bonds; Phosphoric monoester hydrolases
Equation: an N-acylsphing-4-enine 1-phosphate + H2O = an N-acylsphing-4-enine + phosphate
Left side:
- an N-acylsphing-4-enine 1-phosphate [N-acylsphingosine 1-phosphate(2−)]: CHEBI:57674; formula C19H35NO6PR, charge -2; SMILES *C(=O)N[C@@H](COP(=O)([O-])[O-])[C@H](O)/C=C/CCCCCCCCCCCCC
- H2O [water]: CHEBI:15377; formula H2O, charge 0; SMILES O
Right side:
- an N-acylsphing-4-enine [N-acylsphingosine]: CHEBI:52639; formula C19H36NO3R, charge 0; SMILES [1*]C(=O)N[C@@H](CO)[C@H](O)/C=C/CCCCCCCCCCCCC
- phosphate [hydrogenphosphate]: CHEBI:43474; formula HO4P, charge -2; SMILES O=P([O-])([O-])O
Reaction SMILES (left to right): *C(=O)N[C@@H](COP(=O)([O-])[O-])[C@H](O)/C=C/CCCCCCCCCCCCC.[H]O[H]>>[1*]C(=O)N[C@@H](CO)[C@H](O)/C=C/CCCCCCCCCCCCC.O=P([O-])([O-])O
Status: approved, chemically balanced.
Gene Ontology function: GO:0106235 ceramide-1-phosphate phosphatase activity
Specific form of: an N-acylsphingoid base 1-phosphate + H2O = an N-acyl-sphingoid base + phosphate (RHEA:50888)
General form of 1 reaction(s):
- N-(octanoyl)-sphing-4-enine-1-phosphate + H2O = N-octanoylsphing-4-enine + phosphate (RHEA:62040)

Enzymes curated in Swiss-Prot (13 proteins, 6 organisms):
- Homo sapiens (Human): PLPP1, Phospholipid phosphatase 1 (O14494; physiological direction left-to-right; experimental; PMID:9305923, PMID:9705349); PLPP3, Phospholipid phosphatase 3 (O14495; physiological direction left-to-right; experimental; PMID:9705349); PLPP2, Phospholipid phosphatase 2 (O43688; physiological direction left-to-right; experimental; PMID:9705349)
- Mus musculus (Mouse): Plpp1, Phospholipid phosphatase 1 (Q61469; physiological direction left-to-right; experimental; PMID:10359651); Plpp3, Phospholipid phosphatase 3 (Q99JY8; physiological direction left-to-right; by similarity); Plpp2, Phospholipid phosphatase 2 (Q9DAX2; physiological direction left-to-right; by similarity)
- Rattus norvegicus (Rat): Plpp1, Phospholipid phosphatase 1 (O08564; physiological direction left-to-right; experimental; PMID:10359651, PMID:8663293); Plpp3, Phospholipid phosphatase 3 (P97544; physiological direction left-to-right; by similarity); Plpp2, Phospholipid phosphatase 2 (Q8K593; physiological direction left-to-right; by similarity)
- Bos taurus (Bovine): PLPP2, Phospholipid phosphatase 2 (Q2HJ61; physiological direction left-to-right; by similarity); PLPP3, Phospholipid phosphatase 3 (Q3SZE3; physiological direction left-to-right; by similarity)
- Cavia porcellus (Guinea pig): PLPP1, Phospholipid phosphatase 1 (O88956; physiological direction left-to-right; by similarity)
- Sus scrofa (Pig): PLPP1, Phospholipid phosphatase 1 (P60588; physiological direction left-to-right; by similarity)

Literature: PMID:8663293, PMID:10359651, PMID:9305923
